(R)-2-hydroxyglutarate(2-) (Homo sapiens): relations recorded in HumanCyc
Pathway Commons derived these pairs by rule from the database's reactions. Any PMIDs belong to those reactions, and may not test the pair.

(R)-2-hydroxyglutarate(2-) is produced from (S)-3-hydroxybutyrate; 2-oxoglutarate(2-).
(R)-2-hydroxyglutarate(2-) is used to produce 2-oxoglutarate(2-); hydrogen donor.
(R)-2-hydroxyglutarate(2-) reacts with acceptor.